NFE2L2
Type: protein
Organism: Homo sapiens
Identifier: Q16236
Protein name: Nuclear factor erythroid 2-related factor 2

Curated causal relations that act on it:
ROS (stimulus) up-regulates NFE2L2 (indirect).
  Evidence (PMID 22789539; Homo sapiens, A-549 cell): Nrf2 is a master transcriptional activator of cytoprotective genes. It activates transcription in response to electrophiles and reactive oxygen species (ROS) (Itoh et al., 1997, Uruno and Motohashi, 2011). Under normal conditions, Nrf2 is constantly ubiquitinated by Keap1 and degraded by the proteasome. Exposure to the stimuli inactivates Keap1 and stabilizes Nrf2.

BTG2 (Protein BTG2) up-regulates the activity of NFE2L2 by binding.
  Evidence (PMID 22493435; Homo sapiens, MCF-7 cell): BTG2 stimulation of antioxidant gene expression is also NFE2L2-dependent. We further demonstrate that BTG2 is a binding partner for NFE2L2 and increases its transcriptional activity.

PIR (Pirin) up-regulates the activity of NFE2L2 by binding.
  Evidence (PMID 33373853; Homo sapiens, pancreatic ductal adenocarcinoma cell): In contrast, the depletion of PIR initiates HMGB1-dependent autophagy by binding to BECN1, and subsequently promotes ferroptosis by activating ACSL4.

PRKAA1 (5'-AMP-activated protein kinase catalytic subunit alpha-1) up-regulates the activity of NFE2L2 by phosphorylation at Ser374 (GDTLLGLsDSEVEEL), Ser433 (PEKELPVsPGHRKTP), Ser408 (GDMVQPLsPSQGQST).
  Evidence (PMID 31805502; in vitro): MS-based analysis of immunoprecipitated Nrf2 revealed serine 374, 408 and 433 in human Nrf2 to be hyperphosphorylated as a function of activated AMPK. A direct phosphate-transfer by AMPK to those sites was indicated by in vitro kinase assays with recombinant proteins as well as interaction of AMPK and Nrf2 in cells, evident by co-immunoprecipitation. Mutation of serine 374, 408 and 433 to alanine did not markedly affect half-life, nuclear accumulation or induction of reporter gene expression upon Nrf2 activation with sulforaphane. However, some selected endogenous Nrf2 target genes responded with decreased induction when the identified phosphosites were mutated, whereas others remained unaffected.

PRKCA (Protein kinase C alpha type) up-regulates NFE2L2 by phosphorylation at Ser40 (SREVFDFsQRRKEYE).
  Evidence (PMID 12198130; Homo sapiens): Phosphorylation of nrf2 at ser-40 by protein kinase c regulates antioxidant response element-mediated transcription / recently we reported evidence for the involvement of protein kinase c (pkc) in phosphorylating nrf2 and triggering its nuclear translocation in response to oxidative stress

PRKCB (Protein kinase C beta type) up-regulates NFE2L2 by phosphorylation at Ser40 (SREVFDFsQRRKEYE).
  Evidence (PMID 12198130; Homo sapiens): Phosphorylation of nrf2 at ser-40 by protein kinase c regulates antioxidant response element-mediated transcription / recently we reported evidence for the involvement of protein kinase c (pkc) in phosphorylating nrf2 and triggering its nuclear translocation in response to oxidative stress

PRKCD (Protein kinase C delta type) up-regulates the activity of NFE2L2 by phosphorylation at Ser40 (SREVFDFsQRRKEYE).
  Evidence (PMID 12198130; in vitro): Phosphorylation of Nrf2 at Ser-40 by protein kinase C regulates antioxidant response element-mediated transcription.

BRAF (Serine/threonine-protein kinase B-raf) increases the expression of NFE2L2 by transcriptional regulation (indirect).
  Evidence (PMID 29731393; Homo sapiens): Oncogenic proteins that regulate proliferation, such as KRAS, BRAF, and MYC increase the transcription of NRF2

KRAS (GTPase KRas) increases the expression of NFE2L2 by transcriptional regulation (indirect).
  Evidence (PMID 29731393; Homo sapiens): Oncogenic proteins that regulate proliferation, such as KRAS, BRAF, and MYC increase the transcription of NRF2

MYC (Myc proto-oncogene protein) increases the expression of NFE2L2 by transcriptional regulation (indirect).
  Evidence (PMID 29731393; Homo sapiens): Oncogenic proteins that regulate proliferation, such as KRAS, BRAF, and MYC increase the transcription of NRF2

SIRT5 (NAD-dependent protein deacylase sirtuin-5, mitochondrial) increases the expression of NFE2L2 by transcriptional regulation (indirect).
  Evidence (PMID 31815138; Homo sapiens): Western blot showed that Sirt5 overexpression upregulated Nrf2. Sirt5 attenuates apoptosis through Nrf2/HO-1 and Bcl-2.

KEAP1 (Kelch-like ECH-associated protein 1) down-regulates NFE2L2 by binding.
  Evidence (PMID 24997453; Homo sapiens): Keap1 is an oxidative stress-sensing protein and is a negative regulator of nuclear factor-erythroid-2-related factor 2 (nrf2).

FYN (Tyrosine-protein kinase Fyn) down-regulates the quantity of NFE2L2 by phosphorylation at Tyr576 (RDEDGKPySPSEYSL).
  Evidence (PMID 23434765; Homo sapiens): Fyn phosphorylates Nrf2 Y568, resulting in nuclear export and degradation of Nrf2. Fyn phosphorylates Nrf2Y568 resulting in nuclear export and degradation of Nrf2.

PAK4 (Serine/threonine-protein kinase PAK 4) destabilizes NFE2L2 by phosphorylation at Thr369 (ESSSYGDtLLGLSDS).
  Evidence (PMID 35108418; Mus musculus, hepatocyte): PAK4 directly phosphorylated Nrf2 at T369, and it led to its nuclear export and proteasomal degradation, all of which impaired antioxidant responses in hepatocytes.

CUL3-RBX1-KEAP1 (complex: KEAP1, CUL3, RBX1) destabilizes NFE2L2 by ubiquitination.
  Evidence (PMID 39534872; Homo sapiens, pancreatic ductal adenocarcinoma cell): NFE2L2 is primarily regulated by the KEAP1-CUL3-RBX1 E3 ubiquitin ligase complex, which, under normal conditions, promotes the ubiquitination and proteasomal degradation of NFE2L2, keeping its cellular levels low.

KEAP1 (Kelch-like ECH-associated protein 1) down-regulates the quantity of NFE2L2 by ubiquitination.
  Evidence (PMID 31257023; Homo sapiens): Keap1 is a substrate receptor of a Cul3-RING ubiquitin ligase (CRL3) that, in physiological conditions, constitutively binds and targets Nrf2 for degradation

SYVN1 (E3 ubiquitin-protein ligase synoviolin) destabilizes NFE2L2 by ubiquitination.
  Evidence (PMID 29731393; Homo sapiens): NRF2 is negatively regulated by three E3 ubiquitin ligase complexes: the KEAP1-CUL3-RBX1 complex, the β-TrCP-SKP1-CUL1-RBX1 complex, and HRD1.